EC 3.5.1.38: glutamin-(asparagin-)ase (BRENDA)
BRENDA pathways: aspartate and asparagine metabolism; glutamate and glutamine metabolism
KEGG pathways: Alanine, aspartate and glutamate metabolism; Biosynthesis of secondary metabolites; Cyanoamino acid metabolism
MetaCyc pathways: L-asparagine biosynthesis III (tRNA-dependent); L-asparagine degradation I; L-asparagine degradation III (mammalian); L-citrulline biosynthesis; L-glutamate biosynthesis I; L-glutamine degradation I; ammonia assimilation cycle III; glutaminyl-tRNAgln biosynthesis via transamidation; superpathway of L-aspartate and L-asparagine biosynthesis

Protein:
- Pseudomonas chlororaphis subsp. aurantiaca, Pseudomonas chlororaphis subsp. aurantiaca 548, Pseudomonas fluorescens, Pseudomonas sp., Pseudomonas sp. 7A, Rhodotorula toruloides, Acinetobacter glutaminasificans, Delftia acidovorans, Tilachlidium humicola, Achromobacter sp., Streptomyces canarius [Lebedeva 1997, Huser 1999, Lubkowski 1994, Ramakrishnan 1996, Steckel 1983, Wlodawer 1977, Davidson 1977a, Holcenberg 1976, Roberts 1976, Imada 1973, Holcenberg 1972, Roberts 1972, Reda 2015]
- 3 forms: asparaginase-glutaminase, asparaginase A, asparaginase B; Citrobacter freundii [Davidson 1977b]
- KT2440; Pseudomonas putida, Pseudomonas putida KT 2240 [Sonawane 2006]
- NRRL3; highest activity in 4 days old nitrate-grown mats; Aspergillus niger, Aspergillus niger NRRL 3 [Elzainy 2006]
- gene gltB; Pseudomonas putida, Pseudomonas putida KT 2240 [Sonawane 2004]
- nitrate-grown mat; Penicillium chrysogenum, Penicillium palitans [Elzainy 2006]
- ansB (P10182); Pseudomonas sp., Pseudomonas sp. 7A [Ortlund 2000, Jakob 1997]

Natural substrates and products:
- glutaminase/asparaginase is downregulated during growth of the aauR mutant on Glu; Pseudomonas putida, Pseudomonas putida KT 2240 [Sonawane 2006]
- L-asparagine + H2O -> L-aspartate + NH3; Pseudomonas sp., Pseudomonas sp. 7A, Pseudomonas fluorescens, Rhodotorula toruloides, Acinetobacter glutaminasificans, Citrobacter freundii, Tilachlidium humicola, Achromobacter sp., Pseudomonas putida, Pseudomonas putida KT 2240 [Ortlund 2000, Huser 1999, Jakob 1997, Lubkowski 1994, Ramakrishnan 1996, Steckel 1983, Davidson 1977b, Holcenberg 1976, Roberts 1976, Imada 1973, Roberts 1972, Sonawane 2004]
- L-asparagine + H2O -> L-aspartate + NH3 (hydrolysed at a rate of 0.83 compared to L-glutamine); Delftia acidovorans [Davidson 1977a]
- L-asparagine + H2O -> L-aspartate + NH3 (hydrolysis at a rate of 0.73 compared to L-glutamine); Pseudomonas chlororaphis subsp. aurantiaca, Pseudomonas chlororaphis subsp. aurantiaca 548 [Lebedeva 1997]
- L-asparagine + H2O -> L-aspartate + NH3 (involved in the maintenance of the correct L-asparagine/L-aspartate ratio); Aspergillus niger, Penicillium chrysogenum, Penicillium palitans, Aspergillus niger NRRL 3 [Elzainy 2006]
- L-glutamine + H2O -> L-glutamate + NH3; Pseudomonas chlororaphis subsp. aurantiaca, Pseudomonas chlororaphis subsp. aurantiaca 548, Pseudomonas sp., Pseudomonas sp. 7A, Pseudomonas fluorescens, Acinetobacter glutaminasificans, Delftia acidovorans, Pseudomonas putida, Pseudomonas putida KT 2240 [Lebedeva 1997, Ortlund 2000, Huser 1999, Jakob 1997, Lubkowski 1994, Steckel 1983, Davidson 1977a, Roberts 1976, Sonawane 2004]
- L-glutamine + H2O -> L-glutamate + NH3 (higher activity for glutaminase than for asparaginase); Pseudomonas sp., Pseudomonas sp. 7A, Achromobacter sp. [Holcenberg 1976, Roberts 1972]
- L-glutamine + H2O -> L-glutamate + NH3 (involved in the maintenance of the correct L-glutamine/L-glutamate ratio); Aspergillus niger, Penicillium chrysogenum, Penicillium palitans, Aspergillus niger NRRL 3 [Elzainy 2006]
- L-glutamine + H2O -> L-glutamate + NH3 (low activity); Citrobacter freundii [Davidson 1977b]
- L-glutamine + H2O -> L-glutamate + NH3 (lower activity than for L-asparagine); Tilachlidium humicola [Imada 1973]
- L-glutamine + H2O -> L-glutamate + NH3 (one fifth of the activity on L-asparagine); Rhodotorula toruloides [Ramakrishnan 1996]

Substrates and products:
- acetamide, nicotinamide, and NAD are not hydrolyzed; Aspergillus niger, Penicillium chrysogenum, Penicillium palitans, Aspergillus niger NRRL 3 [Elzainy 2006]
- 5-diazo-4-oxo-L-norvaline + H2O -> ?; Pseudomonas sp., Pseudomonas sp. 7A, Acinetobacter glutaminasificans [Holcenberg 1976, Holcenberg 1972]
- aspartic acid + H2O -> ? (very low activity only for asparaginase B); Citrobacter freundii [Davidson 1977b]
- beta-cyanoalanine + H2O -> alanine + NH3 (slow hydrolysis rate); Pseudomonas sp., Achromobacter sp. [Roberts 1976, Roberts 1972]
- beta-D-aspartyl hydroxylammonium sulfate + H2O -> L-Asp + hydroxylammonium sulfate; Delftia acidovorans [Davidson 1977a]
- beta-D-aspartyl hydroxylammonium sulfate + H2O -> L-Asp + hydroxylammonium sulfate (only asparaginase A, low activity); Citrobacter freundii [Davidson 1977b]
- beta-L-aspartyl hydroxylammonium sulfate + H2O -> L-Asp + hydroxylammonium sulfate; Pseudomonas fluorescens, Rhodotorula toruloides, Delftia acidovorans [Huser 1999, Ramakrishnan 1996, Davidson 1977a]
- beta-L-aspartyl hydroxylammonium sulfate + H2O -> L-Asp + hydroxylammonium sulfate (higher activity for asparaginase B); Citrobacter freundii [Davidson 1977b]
- D-asparagine + H2O -> D-aspartate + NH3; Pseudomonas sp., Pseudomonas sp. 7A, Pseudomonas fluorescens, Tilachlidium humicola, Aspergillus niger [Ortlund 2000, Huser 1999, Jakob 1997, Roberts 1976, Imada 1973, Elzainy 2006]
- D-asparagine + H2O -> D-aspartate + NH3 (low activity); Delftia acidovorans, Citrobacter freundii [Davidson 1977a, Davidson 1977b]
- D-asparagine + H2O -> D-aspartate + NH3 (one third of the L-isomer); Achromobacter sp. [Roberts 1972]
- D-glutamine + H2O -> D-glutamate + NH3; Pseudomonas sp., Pseudomonas sp. 7A [Ortlund 2000, Jakob 1997, Roberts 1976]
- D-glutamine + H2O -> D-glutamate + NH3 (low activity); Delftia acidovorans, Citrobacter freundii, Tilachlidium humicola [Davidson 1977a, Davidson 1977b, Imada 1973]
- D-glutamine + H2O -> D-glutamate + NH3 (one third of the L-isomer); Achromobacter sp. [Roberts 1972]
- gamma-L-glutamyl hydroxylammonium sulfate + H2O -> L-glutamate + hydroxylammonium sulfate; Rhodotorula toruloides, Delftia acidovorans, Achromobacter sp. [Ramakrishnan 1996, Davidson 1977a, Roberts 1972]
- gamma-L-glutamyl hydroxylammonium sulfate + H2O -> L-glutamate + hydroxylammonium sulfate (same rate as for L-glutamine); Pseudomonas sp. [Roberts 1976]
- gamma-L-glutamyl hydroxylammonium sulfate + H2O -> L-glutamate + hydroxylammonium sulfate (very low activities for both asparaginases A and B); Citrobacter freundii [Davidson 1977b]
- L-asparagine + H2O -> L-aspartate + NH3 (hydrolysed at a rate of 0.73 compared to L-glutamine); Pseudomonas chlororaphis subsp. aurantiaca, Pseudomonas chlororaphis subsp. aurantiaca 548 [Lebedeva 1997]
- L-asparagine + H2O -> L-aspartate + NH3 (not active on D-asparagine); Rhodotorula toruloides [Ramakrishnan 1996]
- L-asparagine + H2O -> L-aspartate + NH3 (ratio of glutaminase to aspariginase activity is 0.7 to 1); Aspergillus niger [Elzainy 2006]
- L-asparagine + H2O -> L-aspartate + NH3 (ratio of glutaminase to aspariginase activity is 0.8 to 1); Penicillium palitans [Elzainy 2006]
- L-asparagine + H2O -> L-aspartate + NH3 (ratio of glutaminase to aspariginase activity is 1.4 to 1); Penicillium chrysogenum [Elzainy 2006]
- L-asparagine + H2O <=> L-aspartate + NH3; Streptomyces canarius [Reda 2015]
- L-aspartate + NH3 <=> L-asparagine + H2O; Streptomyces canarius [Reda 2015]
- L-glutamine + H2O -> L-glutamate + NH3; Aspergillus niger, Aspergillus niger NRRL 3, Streptomyces canarius [Elzainy 2006, Reda 2015]
- L-glutamine + H2O -> L-glutamate + NH3 (higher activity for glutaminase than for asparaginase); Pseudomonas sp., Pseudomonas sp. 7A [Roberts 1976]
- L-glutamine + H2O -> L-glutamate + NH3 (ratio of glutaminase to aspariginase activity is 0.7 to 1); Aspergillus niger, Aspergillus niger NRRL 3 [Elzainy 2006]
- L-glutamine + H2O -> L-glutamate + NH3 (ratio of glutaminase to aspariginase activity is 0.8 to 1); Penicillium palitans [Elzainy 2006]
- L-glutamine + H2O -> L-glutamate + NH3 (ratio of glutaminase to aspariginase activity is 1.4 to 1); Penicillium chrysogenum [Elzainy 2006]
- N-acetyl-L-asparagine + H2O -> N-acetyl-L-aspartate + NH3; Rhodotorula toruloides [Ramakrishnan 1996]
- N-acetyl-L-asparagine + H2O -> N-acetyl-L-aspartate + NH3 (5% of the activity compared to L-asparagine); Delftia acidovorans [Davidson 1977a]
- N-carbamoyl-L-asparagine + H2O -> N-carbamoyl-L-aspartate + NH3; Rhodotorula toruloides [Ramakrishnan 1996]
- N-glycyl-L-asparagine + H2O -> N-glycyl-L-aspartate + NH3 (60% higher activity than on L-asparagine); Rhodotorula toruloides [Ramakrishnan 1996]
- succinamic acid + H2O -> succinate + NH3 (slow hydrolysis rate); Pseudomonas sp. [Roberts 1976]

Metals and ions:
- Fe3+ (30% activation at 1 mM); Tilachlidium humicola [Imada 1973]
- Ni2+ (slightly enhanced activity); Rhodotorula toruloides [Ramakrishnan 1996]

Activators (+):
- use of phosphate buffer yields higher activities than Tris, phthalate, or citrate buffer, optimum concentration is 0.08 - 0.16 M phosphate; Aspergillus niger [Elzainy 2006]
- 2-mercaptoethanol (slight activation); Rhodotorula toruloides [Ramakrishnan 1996]
- cysteine (slight activation); Rhodotorula toruloides [Ramakrishnan 1996]
- dithiothreitol (slight activation); Rhodotorula toruloides [Ramakrishnan 1996]

Inhibitors (-):
- no product inhibition; Aspergillus niger [Elzainy 2006]
- (NH4)2SO4 (inhibition above 10 mM); Pseudomonas sp. [Roberts 1976]
- 2-Hydroxy-5-nitrobenzyl bromide (40% inhibition at 10 mM, concentration-dependent, protection against inhibition in presence of substrate); Rhodotorula toruloides [Ramakrishnan 1996]
- 5-diazo-4-oxo-D-norvaline (40% inhibition at 2 mM); Achromobacter sp. [Roberts 1972]
- 5-Diazo-4-oxo-L-norvaline (50% inhibition at 0.6 mM); Achromobacter sp. [Roberts 1972]
- 5-Diazo-4-oxo-L-norvaline (inactivation by covalent binding to Thr20 and Tyr34); Pseudomonas sp. [Ortlund 2000]
- 5-Diazo-4-oxo-L-norvaline (marked inhibition at 0.1 mM); Pseudomonas sp. [Roberts 1976]
- 6-diazo-5-oxo-L-norleucine (competitive not reversible inhibition of both activities after extensive dialysis); Acinetobacter glutaminasificans [Steckel 1983]
- 6-diazo-5-oxo-L-norleucine (inactivation by covalent binding to Thr20 and Tyr34); Pseudomonas sp. [Ortlund 2000]
- 6-diazo-5-oxo-L-norleucine (irreversible inhibition at very low concentrations); Achromobacter sp. [Roberts 1972]
- acivicin (competitive inhibition); Acinetobacter glutaminasificans [Steckel 1983]
- aspartic acid (competitive inhibition, Ki: glutaminase activity 0.16 mM, asparaginase activity 0.53 mM); Acinetobacter glutaminasificans [Steckel 1983]
- azaserine (competitive not reversible inhibition of both activities); Acinetobacter glutaminasificans [Steckel 1983]
- Bromocresol green (52-66% inhibition at 1 mM); Achromobacter sp. [Roberts 1972]
- Cu2+ (slight inhibition at 1 mM); Tilachlidium humicola [Imada 1973]
- D-asparagine (mixed type of competitive and non-competitive inhibition, Ki: 7.2-8.4 mM); Tilachlidium humicola [Imada 1973]
- EDTA (slight inhibition at 8 mM); Tilachlidium humicola [Imada 1973]
- glutamic acid (competitive inhibition, Ki: glutaminase acitvity 5 mM, asparaginase activity 3 mM); Acinetobacter glutaminasificans [Steckel 1983]
- Hg2+; Aspergillus niger [Elzainy 2006]
- Hg2+ (slight inhibition); Rhodotorula toruloides [Ramakrishnan 1996]
- Hg2+ (slight inhibition at 1 mM); Tilachlidium humicola [Imada 1973]
- iodoacetamide (slight inhibition); Rhodotorula toruloides [Ramakrishnan 1996]
- KCN (slight inhibition at 8 mM); Tilachlidium humicola [Imada 1973]
- L-asparagine (competitive inhibition of glutaminase activity, Ki: 0.02 mM); Acinetobacter glutaminasificans [Steckel 1983]
- L-methionine sulfoximine (competitive inhibition); Acinetobacter glutaminasificans [Steckel 1983]
- Mg2+; Aspergillus niger [Elzainy 2006]
- N-bromosuccinimide (concentration-dependent inhibition, 40% at 10 mM, protection against inhibition in presence of substrate); Rhodotorula toruloides [Ramakrishnan 1996]
- NaAsO2 (90% inhibition at 8 mM); Tilachlidium humicola [Imada 1973]
- NaF (slight inhibition at 8 mM); Tilachlidium humicola [Imada 1973]
- NH4Cl (weak non-competitive inhibition of glutaminase activity); Acinetobacter glutaminasificans [Steckel 1983]
- Ni2+ (33% inhibition at 1 mM); Tilachlidium humicola [Imada 1973]
- p-chloromercuribenzoate (26% inhibition at 0.1 mM); Delftia acidovorans [Davidson 1977a]
- p-chloromercuribenzoate (complete inhibition at 0.1 mM, asparaginases A and B); Citrobacter freundii [Davidson 1977b]
- p-chloromercuribenzoate (slight inhibition); Rhodotorula toruloides, Tilachlidium humicola [Ramakrishnan 1996, Imada 1973]
- Urea (95% loss of activity in 2.25 M); Rhodotorula toruloides [Ramakrishnan 1996]

Ki:
- 0.02 mM for L-asparagine (competitive inhibition of glutaminase activity); Acinetobacter glutaminasificans [Steckel 1983]
- 0.6 mM for 5-Diazo-4-oxo-L-norvaline; Achromobacter sp. [Roberts 1972]
- 7.2-8.4 mM for D-asparagine (mixed type of competitive and non-competitive inhibition); Tilachlidium humicola [Imada 1973]

KM:
- 0.002 mM for L-glutamine; Achromobacter sp. [Roberts 1972]
- 0.0026 mM for L-asparagine (pH6, 40°C); Aspergillus niger [Elzainy 2006]
- 0.004 mM for L-asparagine; Pseudomonas sp. [Roberts 1976]
- 0.005 mM for L-asparagine; Achromobacter sp. [Roberts 1972]
- 0.005 mM for L-glutamine; Pseudomonas sp. [Roberts 1976]
- 0.0051 mM for L-glutamine (pH6, 40°C); Aspergillus niger [Elzainy 2006]
- 0.015 mM for L-asparagine; Delftia acidovorans [Davidson 1977a]
- 0.022 mM for L-glutamine; Delftia acidovorans [Davidson 1977a]
- 0.029 mM for L-asparagine (asparaginase A); Citrobacter freundii [Davidson 1977b]
- 0.041 mM for L-glutamine; Acinetobacter glutaminasificans [Steckel 1983]
- 0.055 mM for L-asparagine; Acinetobacter glutaminasificans [Steckel 1983]
- 0.083 mM for L-glutamine (for succinylated enzyme); Acinetobacter glutaminasificans [Steckel 1983]
- 0.129 mM for L-glutamine (pH not specified in the publication, temperature not specified in the publication); Streptomyces canarius [Reda 2015]
- 0.137 mM for L-asparagine (pH not specified in the publication, temperature not specified in the publication); Streptomyces canarius [Reda 2015]
- 0.3 mM for L-asparagine; Tilachlidium humicola [Imada 1973]
- 0.6 mM for L-glutamine; Tilachlidium humicola [Imada 1973]
- 1.43 mM for L-asparagine; Rhodotorula toruloides [Ramakrishnan 1996]
- 1.7 mM for L-asparagine (asparaginase B); Citrobacter freundii [Davidson 1977b]
- 10 mM for N-acetyl-L-asparagine; Rhodotorula toruloides [Ramakrishnan 1996]
- 2.4 mM for N-glycyl-L-asparagine; Rhodotorula toruloides [Ramakrishnan 1996]
- 2.57 mM for L-asparagine; Aspergillus niger [Elzainy 2006]
- 5.05 mM for L-glutamine; Aspergillus niger [Elzainy 2006]
- 5.38 mM for L-aspartate (pH not specified in the publication, temperature not specified in the publication); Streptomyces canarius [Reda 2015]
- 6.45 mM for L-glutamine; Rhodotorula toruloides [Ramakrishnan 1996]
- 8 mM for N-carbamoyl-L-asparagine; Rhodotorula toruloides [Ramakrishnan 1996]

kcat:
- 0.00025 s-1 for L-aspartate (pH not specified in the publication, temperature not specified in the publication); Streptomyces canarius [Reda 2015]
- 0.00068 s-1 for L-asparagine (pH not specified in the publication, temperature not specified in the publication); Streptomyces canarius [Reda 2015]
- 0.00075 s-1 for L-glutamine (pH not specified in the publication, temperature not specified in the publication); Streptomyces canarius [Reda 2015]

Specific activity:
- intracellular amino acid levels of wild-type and mutant strains; Pseudomonas putida [Sonawane 2004]
- 1.6 µmol/min/mg (asparaginase B); Citrobacter freundii [Davidson 1977b]
- 100 µmol/min/mg (for L-asparagine); Pseudomonas sp. [Holcenberg 1976]
- 104 µmol/min/mg (glutaminase activity); Delftia acidovorans [Davidson 1977a]
- 10510 µmol/min/mg (asparaginase activity); Rhodotorula toruloides [Ramakrishnan 1996]
- 132.2 µmol/min/mg (pH not specified in the publication, temperature not specified in the publication); Streptomyces canarius [Reda 2015]
- 133 µmol/min/mg (asparaginase A); Citrobacter freundii [Davidson 1977b]
- 150 µmol/min/mg; Acinetobacter glutaminasificans [Steckel 1983]
- 160 µmol/min/mg; Pseudomonas sp. [Roberts 1976]
- 17.2 µmol/min/mg; Tilachlidium humicola [Imada 1973]
- 190 µmol/min/mg; Achromobacter sp. [Roberts 1972]
- 2156 µmol/min/mg (glutaminase activity); Rhodotorula toruloides [Ramakrishnan 1996]
- 86 µmol/min/mg (asparaginase activity); Delftia acidovorans [Davidson 1977a]

Localisation:
- extracellular; Tilachlidium humicola [Imada 1973]
- periplasm; Pseudomonas fluorescens, Pseudomonas putida [Huser 1999, Sonawane 2004, Sonawane 2006]
- periplasm (a functional gltB gene (encoding a subunit of EC 1.4.1.13) is essential for utilization of acidic amino acids and expression of periplasmic glutaminase/asparaginase); Pseudomonas putida [Sonawane 2004]
- periplasmic space; Rhodotorula toruloides [Ramakrishnan 1996]

Source tissue:
- the organism is able to grow on asparagine and glutamine as sole carbon and nitrogen source; Pseudomonas putida [Sonawane 2004]
- cell culture; Pseudomonas chlororaphis subsp. aurantiaca, Pseudomonas sp., Pseudomonas fluorescens, Rhodotorula toruloides, Acinetobacter glutaminasificans, Delftia acidovorans, Citrobacter freundii [Lebedeva 1997, Ortlund 2000, Huser 1999, Jakob 1997, Lubkowski 1994, Ramakrishnan 1996, Steckel 1983, Davidson 1977a, Davidson 1977b, Holcenberg 1976, Holcenberg 1972]
- cell culture (enzyme formation affected by culture conditions); Tilachlidium humicola [Imada 1973]
- cell culture (highest enzyme formation in L-glutamic acid containing medium); Achromobacter sp. [Roberts 1972]
- cell culture (induction of enzyme synthesis by addition of glutamic acid to the medium, glucose inhibits enzyme synthesis); Pseudomonas sp. [Roberts 1976]

Variants:
- transposon mutagenesis with self-cloning promoter probe vector Tn5-OT182 for inactivation by disruption of gene gltB, gltB mutants lose the ability to utilize amino acids as carbon source, inactivation of gene gltB and other glutamate-induced genes by random mutagenesis, phenotype, overview; Pseudomonas putida [Sonawane 2004]

Subunits:
- x * 44000, SDS-PAGE; Streptomyces canarius [Reda 2015]
- dimer (2 * 87000, SDS-PAGE); Rhodotorula toruloides [Ramakrishnan 1996]
- tetramer; Pseudomonas sp. [Lubkowski 1994]
- tetramer (4 * 33000, SDS-PAGE); Citrobacter freundii [Davidson 1977b]
- tetramer (4 * 33000, denaturating sedimentation equilibrium analysis); Acinetobacter glutaminasificans [Holcenberg 1972]
- tetramer (4 * 36000, sedimentation equilibrium analysis in the presence of guanidine HCl, amino acid analysis); Pseudomonas sp. [Holcenberg 1976]
- tetramer (4 * 39000, SDS-PAGE); Delftia acidovorans [Davidson 1977a]
- tetramer (native crystallization); Pseudomonas sp., Acinetobacter glutaminasificans [Ortlund 2000, Jakob 1997, Wlodawer 1977]

Molecular weight:
- 132000-138000 Da (sedimentation equilibrium analysis); Acinetobacter glutaminasificans [Holcenberg 1972]
- 140000 Da (asparaginase A, gel filtration); Citrobacter freundii [Davidson 1977b]
- 140000 Da (sedimentation equilibrium analysis); Pseudomonas sp. [Holcenberg 1976]
- 156000 Da (gel filtration); Delftia acidovorans [Davidson 1977a]
- 180000 Da (gel filtration); Rhodotorula toruloides [Ramakrishnan 1996]
- 33000 Da (4 * 33000, SDS-PAGE); Citrobacter freundii [Davidson 1977b]
- 33000 Da (4 * 33000, denaturating sedimentation equilibrium analysis); Acinetobacter glutaminasificans [Holcenberg 1972]
- 36000 Da (4 * 36000, sedimentation equilibrium analysis in the presence of guanidine HCl, amino acid analysis); Pseudomonas sp. [Holcenberg 1976]
- 39000 Da (4 * 39000, SDS-PAGE); Delftia acidovorans [Davidson 1977a]
- 87000 Da (2 * 87000, SDS-PAGE); Rhodotorula toruloides [Ramakrishnan 1996]

pH optimum:
- 4 (activity is higher in phosphate buffer than in citrate buffer); Aspergillus niger [Elzainy 2006]
- 6; Aspergillus niger [Elzainy 2006]
- 6-7; Penicillium chrysogenum [Elzainy 2006]
- 8; Streptomyces canarius [Reda 2015]

pH range:
- 4-9; Aspergillus niger [Elzainy 2006]
- 5-11; Streptomyces canarius [Reda 2015]
- 5-7 (optimal range for asparaginase activity); Rhodotorula toruloides [Ramakrishnan 1996]
- 6-9; Pseudomonas sp., Achromobacter sp. [Roberts 1976, Roberts 1972]

Temperature optimum:
- 37 °C; Rhodotorula toruloides [Ramakrishnan 1996]
- 40 °C; Streptomyces canarius [Reda 2015]
- 50 °C; Penicillium chrysogenum [Elzainy 2006]
- 60 °C; Aspergillus niger [Elzainy 2006]

Temperature range:
- 30-80 °C; Aspergillus niger [Elzainy 2006]
- 37-55 °C; Tilachlidium humicola [Imada 1973]

pH stability:
- 7 (complete inactivation); Rhodotorula toruloides [Ramakrishnan 1996]
- 7.2 (less stable than at pH 5.6 or pH 10); Tilachlidium humicola [Imada 1973]
- 7.4 (70% activity); Delftia acidovorans [Davidson 1977a]

Thermal stability:
- 37 °C (stable within 16 h between pH 4-10); Tilachlidium humicola [Imada 1973]
- 40 °C (30 min, about 10% loss of activity); Aspergillus niger [Elzainy 2006]
- 50 °C (30 min, about 40% loss of activity); Aspergillus niger [Elzainy 2006]
- 50 °C (half-life: 10 min, protection against thermal inactivation by addition of substrate); Delftia acidovorans [Davidson 1977a]
- 51 °C (asparaginase B, half-life: 10 min); Citrobacter freundii [Davidson 1977b]
- 57.5 °C (melting temperature); Streptomyces canarius [Reda 2015]
- 60 °C (30 min, about 70% loss of activity); Aspergillus niger [Elzainy 2006]
- 60 °C (incubation at 60°C in the absence of substrate for 20 min causes a 70% increase in activity); Aspergillus niger [Elzainy 2006]

Stability:
- stabilizing effect by addition of glycine and maintaining the pH to 9.0; Rhodotorula toruloides [Ramakrishnan 1996]
- stabilizing effect during purification by sodium glutamate; Pseudomonas chlororaphis subsp. aurantiaca [Lebedeva 1997]

Storage:
- -10°C, lyophilized to dryness in the presence of 50 mM Tris, 250 mM glycine, pH 9.0, 90% activity in 3 months; Rhodotorula toruloides [Ramakrishnan 1996]
- 4°C, 12 months, asparaginase A, asparaginase B: DTT required, 6 months; Citrobacter freundii [Davidson 1977b]
- 4°C, 50 mM borate buffer, pH 7.0, 100 mM NaCl, 1 mM EDTA, 3 to 4 months; Delftia acidovorans [Davidson 1977a]
- activity is retained in the freezer for some months; Aspergillus niger [Elzainy 2006]

Crystal structure:
- hanging drop vapor diffusion method, in presence of inhibitors; Pseudomonas sp. [Ortlund 2000]
- hanging drop vapor diffusion method, single subunit, 2 A resolution; Acinetobacter glutaminasificans [Wlodawer 1977]
- molecular replacement method, 1.7 A resolution; Pseudomonas sp. [Jakob 1997]
- molecular replacement method, 2.0 A resolution, 20-residue loop as part of the active site; Pseudomonas sp. [Lubkowski 1994]

Cloning:
- expression in Escherichia coli; Pseudomonas fluorescens [Huser 1999]

Purification:
- near homogeneity, recombinant enzyme; Pseudomonas fluorescens [Huser 1999]
- partial; Tilachlidium humicola [Imada 1973]
- to crystalline form, 3step chromatography; Pseudomonas sp. [Roberts 1976]
- to homogeneity; Acinetobacter glutaminasificans, Pseudomonas sp. [Steckel 1983, Holcenberg 1976]
- to homogeneity, 3step chromatography; Delftia acidovorans [Davidson 1977a]
- to homogeneity, asparaginase A; Citrobacter freundii [Davidson 1977b]
- to homogeneity, chromatography, preparative gel electrophoresis; Rhodotorula toruloides [Ramakrishnan 1996]
- to homogeneity, improved purification by treatment with protamine sulfate, heating in the presence of stabilizer sodium glutamate; Pseudomonas chlororaphis subsp. aurantiaca [Lebedeva 1997]
- to homogeneous crystals; Achromobacter sp. [Roberts 1972]

Application:
- drug development (enzyme could possibly be used as an anti-tumor therapeutic agent); Aspergillus niger [Elzainy 2006]
- medicine (L-glutaminase has a significant efficiency against Hep-G2 cell (IC50 6.8x02g/ml) and HeLa cells (IC50 8.3 g/ml), while the growth of MCF-7 cells is not affected. L-glutaminase has a moderate cytotoxic effect against HCT-116 cells (IC50 64.7 g/ml) and RAW 264.7 cells (IC50 59.3 g/ml). In vivo, L-glutaminase shows no observed changes in liver, kidney functions, hematological parameters and slight effect on red blood cells and level of platelets after 10 days of rabbit's injection); Streptomyces canarius [Reda 2015]

Names used:
- asparaginase A; Citrobacter freundii [Davidson 1977b]
- asparaginase B; Citrobacter freundii [Davidson 1977b]
- glutaminase/asparaginase; Pseudomonas putida [Sonawane 2004, Sonawane 2006]
- periplasmic glutaminase/asparaginase; Pseudomonas putida [Sonawane 2004]
- PGA; Pseudomonas putida [Sonawane 2004]

References:
[Lebedeva 1997] Lebedeva, Z.I.; Berezov, T.T. Improved method of purification and properties of glutaminase-asparaginase from Pseudomonas aurantiaca 548 (1997), Bull. Exp. Biol. Med., 11, 1156-1158.
[Ortlund 2000] Ortlund, E.; Lacount, M.W.; Lewinski, K.; Lebioda, L. Reactions of Pseudomonas 7A glutaminase-asparaginase with diazo analogues of glutamine and asparagine result in unexpected covalent inhibitions and suggests an unusual catalytic triad Thr-Tyr-Glu (2000), Biochemistry, 39, 1199-1204.
[Huser 1999] Huser, A.; Klöppner, U.; Röhm, K.H. Cloning, sequence analysis, and expression of ansB from Pseudomonas fluorescens, encoding periplasmic glutaminase/asparaginase (1999), FEMS Microbiol. Lett., 178, 327-335.
[Jakob 1997] Jakob, C.G.; Lewinski, K.; LaCount, M.W.; Roberts, J.; Lebioda, L. Ion binding induces closed conformation in Pseudomonas 7A glutaminase-asparaginase (PGA): Crystal structure of the PGA-SO42-NH4+ complex at 1.7 A resolution (1997), Biochemistry, 36, 923-931.
[Lubkowski 1994] Lubkowski, J.; Wlodawer, A.; Ammon, H.L.; Copeland, T.D.; Swain, A.L. Structural characterization of Pseudomonas 7A glutaminase-asparaginase (1994), Biochemistry, 33, 10257-10265.
[Ramakrishnan 1996] Ramakrishnan, M.S.; Joseph, R. Characterization of an extracellular asparaginase of Rhodosporidium toruloides CBS14 exhibiting unique physicochemical properties (1996), Can. J. Microbiol., 42, 316-325.
[Steckel 1983] Steckel, J. Kinetic properties and inhibition of Acinetobacter glutaminase-asparaginase (1983), Biochem. Pharmacol., 32, 971-977.
[Wlodawer 1977] Wlodawer, A.; Roberts, J.; Holcenberg, J.S. Characterization of crystals of L-glutaminase-asparaginase from Acinetobacter glutaminasificans and Pseudomonas 7A (1977), J. Mol. Biol., 112, 515-519.
[Davidson 1977a] Davidson, L.; Brear, D.R.; Wingard, P.; Hawkins, J.; Kitto, G.B. Purification and properties of an L-glutaminase-L-asparaginase from Pseudomonas acidovorans (1977), J. Bacteriol., 129, 1379-1386.
[Davidson 1977b] Davidson, L.; Burkom, M.; Ahn, S.; Chang, L.C.; Kitto, B. L-Asparaginases from Citrobacter freundii (1977), Biochim. Biophys. Acta, 480, 282-294.
[Holcenberg 1976] Holcenberg, J.S.; Teller, D.C. Physical properties of antitumor glutaminase-asparaginase from Pseudomonas 7A (1976), J. Biol. Chem., 251, 5375-5380.
[Roberts 1976] Roberts, J. Purification and properties of a highly potent antitumor glutaminase-asparaginase from Pseudomonas 7A (1976), J. Biol. Chem., 251, 2119-2123.
[Imada 1973] Imada, A.; Igarski, S. Extracellular asparaginase-glutaminase of Tilachlidium humicola (1973), J. Takeda Res. Lab., 32, 140-151.
[Holcenberg 1972] Holcenberg, J.S.; Teller, D.C.; Roberts, J.; Dolowy, W.C. Physical properties of Acinetobacter glutaminase-asparaginase with antitumor activity (1972), J. Biol. Chem., 247, 7750-7758.
[Roberts 1972] Roberts, J.; Holcenberg, J.S.; Dolowy, W.C. Isolation, crystallization, and properties of Achromobacteraceae glutaminase-asparaginase with antitumor activity (1972), J. Biol. Chem., 247, 84-90.
[Sonawane 2004] Sonawane, A.M.; Roehm, K.H. A functional gltB gene is essential for utilization of acidic amino acids and expression of periplasmic glutaminase/asparaginase (PGA) by Pseudomonas putida KT2440 (2004), Mol. Genet. Genomics, 271, 33-39.
[Sonawane 2006] Sonawane, A.M.; Singh, B.; Roehm, K.H. The AauR-AauS two-component system regulates uptake and metabolism of acidic amino acids in Pseudomonas putida (2006), Appl. Environ. Microbiol., 72, 6569-6577.
[Elzainy 2006] Elzainy, T.A.; Ali, T.H. Detection of the antitumor glutaminase-asparaginase in the filamentous fungi (2006), J. Appl. Sci., 6, 1389-1395.
[Reda 2015] Reda, F. Kinetic properties of Streptomyces canarius L-glutaminase and its anticancer efficiency (2015), Braz. J. Microbiol., 46, 957-968 .